Organism: Homo sapiens

Complexes listed under this subunit:
- GJC1, [this subunit] [PDB; PDB:3shw]
- [this subunit], F11R [PDB; PDB:3tsz]
- PKP1-ZO-1 complex: [this subunit], PKP1 [CORUM; PMID 27015268]
- [this subunit] x2 [PDB; PDB:4oeo, PDB:2jwe, PDB:4oep, PDB:2rcz, PDB:3tsw, PDB:3shu]

Subunit: TJP1